# response regulator aspartate phosphatase K
KEGG ortholog K06369
Symbol: rapK
EC: 3.1.-.-

Pathways:
  Quorum sensing (map02024)

Genes in model organisms:
  Bacillus subtilis subsp. subtilis 168: rapK
